Organism: Homo sapiens
Source: HGNC, mainclass

Members (4):
CYP3A4, CYP3A43, CYP3A5, CYP3A7

Category: Cytochrome P450 family 3